Text mining of the figure suggests these Homo sapiens genes: LDLR, ABCA1, HMGCR, FDPS, FDFT1

Caption: Cholesterol biosynthesis pathway. Cholesterol is the predominant sterol in vertebrates, and in eukaryotes, the mevalonate pathway is the main synthesis pathway for cholesterol. Acetyl CoA and acetoacetyl CoA are converted via the isoprenoids (e.g., FPP and GGPP) to squalene. Three of the key enzymes in this pathway are HMGCR, FDPS, and FDFT1. The importance of cholesterol to a variety of cellular processes means that cholesterol concentration within the cell is tightly regulated. Consequently, cholesterol synthesis is closely linked to cholesterol uptake via receptors such as the low-density lipoprotein receptor (LDLR), and export from the cell via transporters such as the ATP-binding cassette transporter A1 (ABCA1).
Paper: Mevalonate Biosynthesis Intermediates Are Key Regulators of Innate Immunity in Bovine Endometritis. Gareth D. Healey, et al. J Immunol. 2016 Jan 15;196(2):823-831. PMC4705593, F1
Pathway figure: Cholesterol biosynthesis pathway
